Reaction: diphosphate + 4-hydroxybutanoyl-CoA + AMP = ATP + CoA + 4-hydroxybutanoate
Mass and charge balanced.
Compounds:
- diphosphate (MNXM11; chebi:33019), HO7P2, charge -3, SMILES [H]OP(=O)([O-])OP(=O)([O-])[O-]
- 4-hydroxybutanoyl-CoA (MNXM2334; chebi:58574), C25H38N7O18P3S, charge -4, SMILES CC(C)(COP(=O)([O-])OP(=O)([O-])OC[C@H]1O[C@@H](N2C=NC3=C2N=CN=C3N)[C@H](O)[C@@H]1OP(=O)([O-])[O-])[C@@H](O)C(=O)NCCC(=O)NCCSC(=O)CCCO
- AMP (MNXM728294; chebi:456215), C10H12N5O7P, charge -2, SMILES NC1=NC=NC2=C1N=CN2[C@@H]1O[C@H](COP(=O)([O-])[O-])[C@@H](O)[C@H]1O
- ATP (MNXM3; chebi:30616), C10H12N5O13P3, charge -4, SMILES NC1=NC=NC2=C1N=CN2[C@@H]1O[C@H](COP(=O)([O-])OP(=O)([O-])OP(=O)([O-])[O-])[C@@H](O)[C@H]1O
- CoA (MNXM727276; chebi:57287), C21H32N7O16P3S, charge -4, SMILES CC(C)(COP(=O)([O-])OP(=O)([O-])OC[C@H]1O[C@@H](N2C=NC3=C2N=CN=C3N)[C@H](O)[C@@H]1OP(=O)([O-])[O-])[C@@H](O)C(=O)NCCC(=O)NCCS
- 4-hydroxybutanoate (MNXM728793; chebi:16724), C4H7O3, charge -1, SMILES O=C([O-])CCCO

The same reaction in each source database:
- KEGG: 4-Hydroxybutanoic acid + ATP + CoA <=> 4-Hydroxybutyryl-CoA + AMP + Diphosphate
- MetaCyc: 4-hydroxybutanoate + ATP + coenzyme A => 4-hydroxybutanoyl-CoA + AMP + diphosphate
- Rhea: 4-hydroxybutanoate + ATP + CoA = 4-hydroxybutanoyl-CoA + AMP + diphosphate
- ModelSEED: ATP + CoA + 4-Hydroxybutanoate = PPi + AMP + H+ + 4-Hydroxybutyryl-CoA

Names: 4-hydroxybutanoate:CoA ligase (AMP-forming); 4-hydroxybutyrate:CoA ligase (AMP-forming); R09279; 4-hydroxybutyrate--CoA ligase (AMP-forming)
EC numbers: 6.2.1.-; 6.2.1.40 (4-hydroxybutyrate--CoA ligase (AMP-forming))
Source identifiers: KEGG R09279, MetaCyc RXN-9092, Rhea 23128, ModelSEED rxn16139
MetaNetX MNXR112714
